microRNA: hsa-miR-940
Species: Mus musculus
Database: miRTarBase
Content: experimentally tested microRNA to target interactions; genes are those of the organism named

Weak evidence from HITS-CLIP聽, PMID 24038734 (1):
- Cd99 (CD99 antigen)
